cis-zeatin-9-N-glucoside (cpd24527) in ModelSEED biochemistry

formula C16H23N5O6, charge 0, mass 381.0; SMILES C/C(=C/CNc1ncnc2c1ncn2[C@H]1O[C@H](CO)[C@@H](O)[C@H](O)[C@H]1O)CO; InChIKey VYRAJOITMBSQSE-SBQJELAYSA-N

MetaCyc CPD-4619

Formed in:
- cis-Zeatin + UDP-GLUCOSE <=> UDP + H+ + cis-zeatin-9-N-glucoside (rxn24000, EC 2.4.1.-)
- UDP-glucose + cis-Zeatin <=> UDP + H+ + cis-zeatin-9-N-glucoside (rxn24001, EC 2.4.1.-)